MNXR100160: Beta-glucuronidase, lysosomal

Reaction: Chondroitin sulfate D (GlcNAc6S-GlcA2S), degradation product 3 (MNXM10949) + H2O (WATER) = D-glucuronate (MNXM1105765) + Chondroitin sulfate D (GlcNAc6S-GlcA2S), degradation product 4 (MNXM8407)
Not balanced or not checked.
Compounds:
- Chondroitin sulfate D (GlcNAc6S-GlcA2S), degradation product 3 (MNXM10949; biggM:cs_d_deg3)
- H2O (WATER; mnx:WATER), H2O, charge 0, SMILES [H]O[H]
- D-glucuronate (MNXM1105765; chebi:58720), C6H9O7, charge -1, SMILES O=C([O-])[C@H]1OC(O)[C@H](O)[C@@H](O)[C@@H]1O
- Chondroitin sulfate D (GlcNAc6S-GlcA2S), degradation product 4 (MNXM8407; biggM:cs_d_deg4)

The same reaction in each source database:
- BiGG GLCAASE6ly (Beta-glucuronidase, lysosomal): Chondroitin sulfate D (GlcNAc6S-GlcA2S), degradation product 4 + D-Glucuronate = Chondroitin sulfate D (GlcNAc6S-GlcA2S), degradation product 3 + H2O H2O
